MRP8 (SGD:S000001625)
GO-CAM causal activity model. Organism: Saccharomyces cerevisiae S288C.

Annotated activities:
- MRP8 has no recorded biological process [GO_REF:0000015]
- MRP8 has no recorded molecular function [GO_REF:0000015]
Other statements:
- MRP8 (located in cytoplasm) [PMID 14562095]